MNXR206669: reaction in the MetaNetX namespace

Reaction: 1D-myo-inositol 3,4-bisphosphate (MNXM1102961) + phosphate (MNXM9) = Phosphatidylinositol-3,4,5-trisphosphate (MNXM726368) + H2O (WATER)
Not balanced or not checked.
Compounds:
- 1D-myo-inositol 3,4-bisphosphate (MNXM1102961; chebi:83241), C6H10O12P2, charge -4, SMILES O=P([O-])([O-])O[C@H]1[C@H](O)[C@@H](O)[C@H](O)[C@H](O)[C@@H]1OP(=O)([O-])[O-]
- phosphate (MNXM9; chebi:43474), HO4P, charge -2, SMILES [H]OP(=O)([O-])[O-]
- Phosphatidylinositol-3,4,5-trisphosphate (MNXM726368; hmdb:HMDB0004249), C12H24O22P4, charge 0, SMILES CC(=O)OC(COP(=O)(O)O[C@H]1[C@H](O)[C@@H](OP(=O)(O)O)[C@H](OP(=O)(O)O)[C@@H](OP(=O)(O)O)[C@H]1O)OC(C)=O
- H2O (WATER; mnx:WATER), H2O, charge 0, SMILES [H]O[H]

The same reaction in each source database:
- VMH RE3268C: Water + 1-phosphatidyl-1D-myo-inositol 3,4,5-trisphosphate(7-) => hydrogenphosphate + 1D-myo-Inositol 3,4-bisphosphate
